mTOR as a Potential Target for the Treatment of Microbial Infections, Inflammatory Bowel Diseases, and Colorectal Cancer
mTOR as a Potential Target for the Treatment of Microbial Infections, Inflammatory Bowel Diseases, and Colorectal Cancer. Obaid Afzal, et al. Int J Mol Sci. 2022 Oct;23(20):12470. PMC9603867, F1

The structural components, types, and physiological role of mTOR signaling pathway. Upward and downward direction of arrows indicate the increase or decrease of process or substance. When growth factor stimulates TRK receptor then it triggers the downregulation of Ras, Raf Mek, Erk, IRS, P13k, PIR3, and Akt which ultimately cause inhibition of TSC1/TSC2 complex which ultimately inhibits lysosome biogenesis autophagy and upregulates the process of ribosome/mitochondria biogenesis and lipid/protein/nucleotide synthesis and energy metabolism by inhibiting Rheb. On the other hand, Rag A/B and Rag C/D cause the same effect by amino acids upregulation.
